Canonical and Non-canonical Topoisomerase Activity and Gene Activation
Endogenous DNA Damage as a Source of Genomic Instability in Cancer. Anthony Tubbs, et al. Cell. 2017 Feb 9;168(4):644-656. PMC6591730, F5

(A) Upon gene activation, canonical topoisomerase activity promotes gene expression. The enzymes TOP1 and TOP2 cleave one or both strands to alleviate positive supercoiling ahead of and negative supercoiling behind RNA polymerase (Pol II). ssDNA behind Pol II can be a substrate for cytosine deamination.(B) Non-canonical, abortive TOP2 reactions result in protein-linked DNA breaks that are resolved the NHEJ repair pathway. Abortive TOP2 activity also promotes transcription by an unknown mechanism. Persistent DNA damage may also result in chromosomal alterations.
